RHEA:85699: an amide = a nitrile + H2O

Left side:
- an amide [primary carboxamide]: CHEBI:140324; formula CH2NOR, charge 0; SMILES *C(N)=O
Right side:
- a nitrile [nitrile]: CHEBI:18379; formula CNR, charge 0; SMILES *C#N
- H2O [water]: CHEBI:15377; formula H2O, charge 0; SMILES O
Reaction SMILES (left to right): *C(=O)N([H])[H]>>*C#N.[H]O[H]
Status: approved, chemically balanced.
Comment: Published in: Asano Y., Fujishiro K., Tani Y., Yamada H. (1992) Aliphatic Nitrile Hydratase from Arthrobacter sp. J-1 Purification and Characterization. Agric. Biol. Chem. 46: 1165-1174. DOI:10.1271/bbb1961.46.1165
General form of 6 reaction(s):
- an aliphatic primary amide = an aliphatic nitrile + H2O (RHEA:12673)
- nicotinamide = 3-cyanopyridine + H2O (RHEA:85659)
- pyridine-4-carboxamide = 4-cyanopyridine + H2O (RHEA:85663)
- benzamide = benzonitrile + H2O (RHEA:85667)
- cyclopropanecarboxamide = cyclopropyl cyanide + H2O (RHEA:85675)
- indole-3-acetamide = (indol-3-yl)acetonitrile + H2O (RHEA:85703)

Enzymes curated in Swiss-Prot (4 proteins, 4 organisms):
- Caldalkalibacillus thermarum (strain TA2.A1): nthA, Cobalt-containing nitrile hydratase subunit alpha (F5L3T2; physiological direction right-to-left; experimental; PMID:34363653, PMID:34454178, PMID:35919716)
- Pseudonocardia thermophila: Cobalt-containing nitrile hydratase subunit alpha (Q7SID2; physiological direction right-to-left; experimental; PMID:14717710, PMID:24383915, PMID:35919716, PMID:38677005, PMID:39447484)
- Rhodococcus erythropolis (Arthrobacter picolinophilus): nthA, Iron-containing nitrile hydratase subunit alpha (P13448; physiological direction right-to-left; experimental; PMID:16636455, PMID:20221653, PMID:2659343)
- Pseudomonas putida (Arthrobacter siderocapsulatus): nthA, Cobalt-containing nitrile hydratase subunit alpha (P97051; physiological direction right-to-left; by similarity)

Literature: PMID:2013281
